A biochemical reaction

Equation
3,4-Dihydroanhydrorhodovibrin + H2O <=> 3',4'-Dihydrorhodovibrin

Compounds
H2O (C00001, H2O)
3,4-Dihydroanhydrorhodovibrin (C15886, C41H60O)
3',4'-Dihydrorhodovibrin (C15887, C41H62O2)

Substrate-product pairs
3,4-Dihydroanhydrorhodovibrin / 3',4'-Dihydrorhodovibrin (RC00966)

Pathways
Carotenoid biosynthesis (map00906)
Metabolic pathways (map01100)
Biosynthesis of secondary metabolites (map01110)

This reaction is lycopene hydro-lyase (1-hydroxy-1,2-dihydrolycopene-forming).
KEGG reaction R07528

Enzymes
carotenoid 1,2-hydratase (EC 4.2.1.131)

Orthologs
carotenoid 1,2-hydratase (crtC, K09844)

Comment
hydroxyneurosporene dehydrogenase(crtC)
